Pathway figure: Computational Drug Repurposing for Alzheimer’s Disease Using Risk Genes From GWAS and Single-Cell RNA Sequencing Studies
Paper: Computational Drug Repurposing for Alzheimer’s Disease Using Risk Genes From GWAS and Single-Cell RNA Sequencing Studies. Yun Xu, et al. Front Pharmacol. 2021;12:617537. PMC8277916, F5
Possible Homo sapiens genes, matched automatically to the figure's text: TNF, KEAP1, MAF, CAT, MEF2D

Caption: The inferred mechanism of chrysin in AD pathology. The drug acts through inhibition of NF-kB p65, C/EBPs and activation of NRF2, AKT pathway. The inhibition of NF-kB p65 and C/EBPs leads to decreased transcription of iNOS and TNF genes which contributes to the production of neurotrophic factors. The activation of NRF2 leads to the binding with Maf and ARE which increases the transcription of antioxidant and cytoprotective genes HO-1, CAT, and SOD. The strengthening of AKT pathway prevents the deactivation of MEF2D by GSK3β, where MEF2D is a key regulator for cell survival, mitochondrial dysfunction and autophagy dysregulation. The solid lines show the interactions of protein kinases and translocation into the nucleus. The long-dashed lines show the pharmacological action of the drug.
